XRN1
Organism: Homo sapiens
Identifier: Q8IZH2
Protein name: 5'-3' exoribonuclease 1

Regulation collected from pathway and interaction resources:
AR (Androgen receptor) regulates transcription of XRN1 [HTRIdb; PMID 20610535]
Binding partners, no direction known: ALDOA [HPRD, SPIKE; PMID 15231747]; AP1G2 [HPRD, SPIKE; PMID 15231747, 16713569]; BAG6 [HPRD, Lit-BM-17, SPIKE; PMID 15231747, 26496610, 16713569]; CCT5 [HPRD, SPIKE; PMID 15231747]; DPP7 [HPRD, SPIKE; PMID 15231747]; EDC4 [HINT, IntAct; PMID 20584987, 24510189, 35271311]; HEATR1 [HPRD, SPIKE; PMID 15231747]; HNRNPA1 [HPRD, SPIKE; PMID 15231747]; LDHA [HPRD, SPIKE; PMID 15231747]; NDUFA13 [HPRD, SPIKE; PMID 15231747]; PABPC4 [HPRD, SPIKE; PMID 15231747]; SMARCD2 [HPRD, SPIKE; PMID 15231747]; STAM2 [HPRD, SPIKE; PMID 15231747, 16713569]; WAPL [HPRD, SPIKE; PMID 15231747]; ZFP36 [HINT, HPRD, Lit-BM-17; PMID 21964062, 15231747]

Intercellular roles and location: intracellular